Relations of Homo sapiens ZNF648 in Comparative Toxicogenomics Database, through Pathway Commons
This database curates links between chemicals and genes. Its gene-to-gene pairs are inferred by rule, often only because both genes are linked to the same chemical, so the cited papers may not show a direct effect.

ZNF648 is affected by Arsenic [PMID 25304211]; CGP 52608 [PMID 28238834]; O-methyleugenol [PMID 32234424]; benzo[a]pyrene [PMID 27901495].
ZNF648 is in a complex with RORA.